microRNA: mmu-miR-93-5p
Species: Mus musculus
Database: miRTarBase
Content: experimentally tested microRNA to target interactions; genes are those of the organism named

Repressed targets with strong evidence (7):
- Bmpr2 (bone morphogenetic protein receptor type 2): qRT-PCR, Luciferase reporter assay, Western blot; PMID 25209090
- Nfe2l2 (nuclear factor, erythroid derived 2, like 2): Luciferase reporter assay, Western blot (site UGAAAUGCAGAACACUUUA, UGAAAUAGCGACAUGACGUA); PMID 27300700
- Sqstm1 (sequestosome 1): FACS, Luciferase reporter assay, qRT-PCR, Western blot (site AGCACUUU, AGCGGUUU); PMID 21628417
- Stat3 (signal transducer and activator of transcription 3): qRT-PCR, Luciferase reporter assay, Western blot (site CTATCTTTGGGCAATCTGGGCACTTTTT, GCTGGGAACTCCTGGCTCTGCACTTTC); PMID 19073166
- Tlr4 (toll-like receptor 4): Immunocytochemistry (ICC), Luciferase reporter assay, pSILAC, Western blotting; Immunocytochemistry (ICC), Luciferase reporter assay, pSILAC, Western blotting (site UGCAAAA); PMID 32468034
- Txnip (thioredoxin interacting protein): Luciferase reporter assay, Western blotting, qRT-PCR (site UUCUAAGGUGAUGUUCUUAGCACUUUA); PMID 33745232
- Vegfa (vascular endothelial growth factor A): Reporter assay; PMID 20501654

Weak evidence from HITS-CLIP, PMID 21258322 (3):
Fam227a Il10rb Ubxn2a

Weak evidence from HITS-CLIP, PMID 23142080 (9):
Mef2c, Timp2, Fgfr1op2, Ago4, Ptp4a2, Mctp2, Morf4l1, Cd28, Larp1

Weak evidence from HITS-CLIP, PMID 23597149 (2):
Ppp1r3b Pcdh10

Weak evidence from HITS-CLIP, PMID 25083871 (7):
Id1 Kdm2a Nedd4l Neurl1b Pdp2 St8sia3 Zbtb41
